Gene expression data mapped on the mouse insulin signaling pathway
Bioinformatics for the NuGO proof of principle study: analysis of gene expression in muscle of ApoE3*Leiden mice on a high-fat diet using PathVisio. Susan L. M. Coort, et al. Genes Nutr. 2008 Dec;3(3-4):185-191. PMC2593012, F3

Gene expression data mapped on the mouse insulin signaling pathway. Fold changes are represented as a gradient and visualized per genebox on the left. Yellow boxes indicate a significance of P ≤ 0.05 and are visualized per genebox on the right. Light gray boxes indicate not significant and are also visualized on the right. The dark gray boxes represent the genes that could not be measured

Text mining of the figure suggests these Homo sapiens genes: RAC2, MAPT, MAG, MAPK10, FAP, MAPK13, JUN, MAL, RHOJ
Text mining of the figure suggests these Mus musculus genes: Rac2, Mapt, tor, Mag, Mapk10, Fap, fa, Mapk13, Jun, Mal, am, Rhoj
